Confirmation of some miRNA and target gene expression and integrative pathway analysis
MicroRNA expression profiling of intestinal mucosa tissue predicts multiple crucial regulatory molecules and signaling pathways for gut barrier dysfunction of AIDS patients. Yu Xu, et al. Mol Med Rep. 2017 Dec;16(6):8854-8862. PMC5779965, F5

Confirmation of some miRNA and target gene expression and integrative pathway analysis. (A) Total miRNA was isolated from colon biopsies of 10 additional HIV+ patients and 10 normal healthy individuals. The quantity of miRNA was determined using the fold-changes from the microarray also being shown for comparison. *P<0.05. (B) miRNA expression levels of two important putative genes were confirmed by RT-qPCR. Triplicates were performed for each sample. Expression levels were calculated using the ΔΔCq method, and data are presented as mean ± standard error *P<0.05. (C) An integrative schematic illustration was used to identify the miRNAs, target genes and pathways that are affected or were predicted to be affected in the patients. These pathways involve altered signaling pathways induced by ECM-cell interaction and many of them converge at the regulation of immune response-associated cytokines and chemokines. miRNA, microRNA; ITGA5, integrin subunit a 5; FBN1, fibrillin 1; N, HIV− samples; P, HIV+ samples.

Automatic matches of the figure's words to Homo sapiens gene names (unchecked): FN1, SHE, CDK4, FBN1
